MNXR206398: reaction in the MetaNetX namespace

Reaction: (9Z)-hexadecenoate + H(+) + 1-(9Z-hexadecenoyl)-sn-glycero-3-phosphate = 1,2-di-(9Z-hexadecenoyl)-sn-glycero-3-phosphate + H2O
Mass and charge balanced.
Compounds:
- (9Z)-hexadecenoate (MNXM1107900; chebi:32372), C16H29O2, charge -1, SMILES CCCCCC/C=C\CCCCCCCC(=O)[O-]
- H(+) (MNXM1; mnx:PROTON), H, charge 1, SMILES [H+]
- 1-(9Z-hexadecenoyl)-sn-glycero-3-phosphate (MNXM66496; chebi:74694), C19H35O7P, charge -2, SMILES CCCCCC/C=C\CCCCCCCC(=O)OC[C@@H](O)COP(=O)([O-])[O-]
- 1,2-di-(9Z-hexadecenoyl)-sn-glycero-3-phosphate (MNXM66504; chebi:74695), C35H63O8P, charge -2, SMILES CCCCCC/C=C\CCCCCCCC(=O)OC[C@H](COP(=O)([O-])[O-])OC(=O)CCCCCCC/C=C\CCCCCC
- H2O (WATER; mnx:WATER), H2O, charge 0, SMILES [H]O[H]

The same reaction in each source database:
- VMH PLIPA2A161: Water + 1,2-dihexadec-9-enoyl-sn-glycerol 3-phosphate => h + Hexadecenoate (n-C16:1) + 1-hexadec-9-enoyl-sn-glycerol 3-phosphate
